EC 3.4.21.B39: stratum corneum tryptic enzyme (BRENDA) (part 1 of 2)
Reaction: proteolytic cleavage of polypeptides
Class: Hydrolases > Acting on peptide bonds (peptidases) > Serine endopeptidases
Synonyms: GK-5, hK5, HSC tryptic enzyme, human kallikrein 5, human stratum corneum trypsin-like enzyme, human tissue kallikrein 5, K5, kallikrein 5, kallikrein protein 5, kallikrein-5, kallikrein-like protein 2, kallikrein-related peptidase 5, KLK-L2, KLK5, More, S01.017, SCTE, strateum-corneum trypsin-like serine protease, stratum corneum tryptic enzyme, tissue kallikrein, tissue kallikrein 5

Protein:
- Homo sapiens, Mus musculus [Prezas 2006, Caubet 2004, Michael 2005, Michael 2006, Komatsu 2006, Kurlender 2004, Yousef 2005, Petraki 2006, Shinoda 2007, Voegeli 2007, Rajapakse 2006, Debela 2008, Pettus 2009, Brattsand 2009, Meyer-Hoffert 2009, Li 2009, Teixeira 2011, Britland 2011, Jiang 2011, Santos 2016]
- Klk1b5 (P15945); Mus musculus [Andoh 2015, Jang 2016]
- Klk1b5 (P15945) (glandular kallikrein K5 precursor); Mus musculus [Boeckmann 2003]
- Klk5 (Q9D140) (nude mice); Mus musculus [Briot 2009]
- KLK5 (Q9Y337); Homo sapiens [Debela 2006, Debela 2007, Deraison 2007, Shaw 2008, Korbakis 2009, Mavridis 2010, Hoelz 2016, Cartner 2017]
- KLK5 (Q9Y337) (KLK5 (Q9Y337): can be processed to active enzyme from inactive precursor by trypsin; KLK5 (Q9Y337): gene KLK5 or SCTE); Homo sapiens [Brattsand 1999]
- KLK5 (Q9Y337) (KLK5 (Q9Y337): gene KLK5 or SCTE; KLK5 (Q9Y337): gene KLK5); Homo sapiens [Yousef 2001]
- KLK5 (Q9Y337) (gene KLK5); Homo sapiens [Yousef 2003, De Souza 2013, Sakabe 2013]
- KLK5 (Q9Y337) (gene KLK5 or SCTE); Homo sapiens [Boeckmann 2003, Ekholm 2000]

Reaction and mechanism:
- proteolytic cleavage of polypeptides (enzyme is a serine protease); Homo sapiens [Boeckmann 2003, Brattsand 1999, Ekholm 2000, Yousef 2003]
- proteolytic cleavage of polypeptides (substrate binding pocket contains an Asp residue); Homo sapiens [Yousef 2001]

Natural substrates and products:
- KLK5 plays a central role in skin desquamation as an initiating activating enzyme in proteolytic cascades formed by kallikreins; Homo sapiens [Brattsand 2009]
- involved in ovarian cancer; Homo sapiens [Yousef 2001]
- regulation by steroid homones; Homo sapiens [Yousef 2001]
- the enzyme is differentially expressed at the mRNA and protein level in diverse malignancies including cancer; Homo sapiens [Yousef 2003]
- unregulated KLK5 directly activates proteinase-activated receptor 2 and induces nuclear factor kappaB-mediated overexpression of TSLP, intercellular adhesion molecule 1, tumor necrosis factor alpha, and IL8; Mus musculus [Briot 2009]
- defensin-1alpha + H2O -> ? (KLK5 is capable of processing defensin-1alpha and may be important in vaginal host defense); Homo sapiens [Shaw 2008]
- desmocollin-2 + H2O -> ?; Homo sapiens [Shaw 2008]
- desmocollin-3 + H2O -> ?; Homo sapiens [Shaw 2008, Britland 2011]
- desmoglein 1 + H2O -> ?; Homo sapiens [Jiang 2011]
- desmoglein protein 1 + H2O -> ?; Homo sapiens [Shaw 2008]
- mucin 4 + H2O -> ?; Homo sapiens [Shaw 2008]
- mucin 5B + H2O -> ?; Homo sapiens [Shaw 2008]
- polypeptide + H2O -> peptides; Homo sapiens [Brattsand 1999, Ekholm 2000]
- polypeptide + H2O -> peptides (enzyme is regulated by binding to protease inhibitors); Homo sapiens [Yousef 2003]
- proform filaggrin + H2O -> mature filaggrin + ? (the enzyme and profilaggrin co-localize in the stratum granulosum in human epidermis. The enzyme interacts with its substrates in granular cells); Homo sapiens [Sakabe 2013]

Substrates and products:
- KLK5 activates itself efficiently at the cleavage site Ser-Ser-Ser-Arg-/-Ile-Ile. KLK5 is able to induce signaling events via proteinase-activated receptor-2. Strong preference for P1-Arg over Lys (Lys is accepted by the S1 pocket to some extent) and the complete exclusion of chymotrypsin-specific substrates with a Phe or Tyr side chain in P1 position. Preference for Ala and Lys at P2, preference for Gly in P4; Homo sapiens [Debela 2008]
- displays a trypsin-like specificity with strong preference for Arg at position P1. The S1 pocket of hK5 is very specific for P1-Arg side chains. Thr, Asn, Gln, and Ile are tolerated at position P1, whereas the residual amino acids, in particular with large aromatic side chains and Lys, are hardly accepted. Ser is slightly preferred over Asn, Thr, and Ala at position P2, whereas among all other residues only Arg and Tyr are rejected. Most amino acids, in particular Met, Phe, and Tyr but not Asp, are accepted in position P3. An unusual preference for Gly followed by Tyr, Val, and Pro is observed at position P4; Homo sapiens [Debela 2006]
- enzyme shows trypsin-like but not chymotrypsin-like activity; Homo sapiens [Yousef 2003]
- no activity with AAPF-amido-4-methylcoumarin; Homo sapiens [Yousef 2003]
- no activity with Abz-KLYSSKQ-EDDnp; Homo sapiens [Teixeira 2011]
- no activity with peptides CPGRVVGGC, and QVEPKKCPGRVVGGCVAHPHS; Homo sapiens [De Souza 2013]
- no activity with tert-butyloxycarbonyl-Val-Leu-Lys-7-amido-4-methylcoumarin, tert-butyloxycarbonyl-Glu-Lys-Lys-7-amido-4-methylcoumarin, acetyl-Ile-Glu-Thr-Asp-7-amido-4-methylcoumarin, succinyl-Ala-Ala-Pro-Phe-7-amido-4-methylcoumarin, succinyl-Leu-Leu-Val-Tyr-7-amido-4-methylcoumarin, casein, laminin, and single-chain tissue-type plasminogen activator; Mus musculus [Rajapakse 2006]
- Abz-APGRVVGGA-Q-N-[2,4-dinitrophenyl]-ethylenediamine + H2O -> ?; Homo sapiens [De Souza 2013]
- Abz-KLRSSKQ-EDDnp + H2O -> ?; Homo sapiens [Teixeira 2011, Hoelz 2016]
- Abz-KLRSSQ-EDDnp + H2O -> ?; Homo sapiens [Santos 2016]
- Ala-Thr-Pro-Lys-Ile-Phe-Asn + H2O -> Ala-Thr-Pro-Lys + Ile-Phe-Asn (moderate cleavage efficiency); Homo sapiens [Michael 2006]
- Asp-Gly-Asp-Lys-Ile-Ile-Glu + H2O -> Asp-Gly-Asp-Lys + Ile-Ile-Glu (low cleavage efficiency); Homo sapiens [Michael 2006]
- Asp-Thr-Arg-Ala-Ile-Gly + H2O -> Asp-Thr-Arg + Ala-Ile-Gly (moderate cleavage efficiency); Homo sapiens [Michael 2006]
- benzyloxycarbonyl-Leu-Arg-7-amido-4-methylcoumarin + H2O -> benzyloxycarbonyl-Leu-Arg + 7-amino-4-methylcoumarin; Mus musculus [Rajapakse 2006]
- benzyloxycarbonyl-Phe-Arg-7-amido-4-methylcoumarin + H2O -> benzyloxycarbonyl-Phe-Arg + 7-amino-4-methylcoumarin; Mus musculus [Rajapakse 2006]
- benzyloxycarbonyl-Val-Val-Arg-7-amido-4-methylcoumarin + H2O -> benzyloxycarbonyl-Val-Val-Arg + 7-amino-4-methylcoumarin; Mus musculus [Rajapakse 2006]
- Boc-Gln-Ala-Arg-7-amido-4-methyl-coumarin + H2O -> Boc-Gln-Ala-Arg + 7-amino-4-methyl-coumarin; Homo sapiens [Michael 2005]
- Boc-Gln-Arg-Arg-7-amido-4-methyl-coumarin + H2O -> Boc-Gln-Arg-Arg + 7-amino-4-methyl-coumarin; Homo sapiens [Michael 2005]
- Boc-Gln-Gly-Arg-7-amido-4-methyl-coumarin + H2O -> Boc-Gln-Gly-Arg + 7-amino-4-methyl-coumarin; Homo sapiens [Michael 2005]
- Boc-Leu-Arg-Arg-7-amido-4-methyl-coumarin + H2O -> Boc-Leu-Arg-Arg + 7-amino-4-methyl-coumarin; Homo sapiens [Michael 2005]
- Boc-Leu-GLy-Arg-7-amido-4-methylcoumarin + H2O -> Boc-Leu-Gly-Arg + 7-amino-4-methylcoumarin; Homo sapiens [Michael 2005]
- Boc-Leu-Lys-Arg-7-amido-4-methyl-coumarin + H2O -> Boc-Leu-Lys-Arg + 7-amino-4-methyl-coumarin; Homo sapiens [Michael 2005]
- Boc-Phe-Ser-Arg-7-amido-4-methyl-coumarin + H2O -> Boc-Phe-Ser-Arg + 7-amino-4-methyl-coumarin; Homo sapiens [Michael 2005]
- Boc-Phe-Ser-Arg-7-amido-4-methylcoumarin + H2O -> Boc-Phe-Ser-Arg + 7-amino-4-methylcoumarin; Homo sapiens [Cartner 2017]
- Boc-Val-Leu-Lys-7-amido-4-methyl-coumarin + H2O -> Boc-Val-Leu-Lys + 7-amino-4-methyl-coumarin; Homo sapiens [Michael 2005]
- Boc-Val-Pro-Arg-7-amido-4-methyl-coumarin + H2O -> Boc-Val-Pro-Arg + 7-amino-4-methyl-coumarin; Homo sapiens [Michael 2005]
- casein + H2O -> ?; Homo sapiens [Michael 2005]
- Cbz-L-Pro-Phe-Arg-p-nitroanilide + H2O -> Cbz-L-Pro-Phe-Arg + 4-nitroaniline; Homo sapiens [Debela 2007]
- collagen type IV + H2O -> ?; Mus musculus [Rajapakse 2006]
- D-Ile-Pro-Arg-p-nitroanilide + H2O -> D-Ile-Pro-Arg + p-nitroaniline; Homo sapiens [Deraison 2007]
- diglutamyl-Gly-Arg-7-amido-4-methylcoumarin + H2O -> diglutamyl-Gly-Arg + 7-amino-4-methylcoumarin; Mus musculus [Rajapakse 2006]
- diglutamyl-Pro-Phe-Arg-7-amido-4-methylcoumarin + H2O -> diglutamyl-Pro-Phe-Arg + 7-amino-4-methylcoumarin; Mus musculus [Rajapakse 2006]
- Fibrinogen + H2O -> ?; Homo sapiens [Brattsand 2009]
- fibrinogen Aalpha chain + H2O -> ? (cleavage after Arg348 and Arg407); Homo sapiens [Michael 2005]
- fibrinogen Bbeta chain + H2O -> ? (cleavage after Lys53 and Arg14); Homo sapiens [Michael 2005]
- Fibronectin + H2O -> ?; Mus musculus [Rajapakse 2006]
- FSR-amido-4-methylcoumarin + H2O -> FSR + 7-amino-4-methylcoumarin (fluorogenic trypsin-like peptide substrate); Homo sapiens [Yousef 2003]
- Gelatin + H2O -> ?; Homo sapiens, Mus musculus [Michael 2005, Rajapakse 2006]
- Gln-Glu-Asp-Lys-Val-Leu-Gly + H2O -> Gln-Glu-Asp-Lys + Val-Leu-Gly (low cleavage efficiency); Homo sapiens [Michael 2006]
- Gln-Gly-Asp-Lys-Ile-Ile-Asp + H2O -> Gln-Gly-Asp-Lys + Ile-Ile-Asp (low cleavage efficiency); Homo sapiens [Michael 2006]
- Glu-Thr-Arg-Ile-Ile-Lys + H2O -> Glu-Thr-Arg + Ile-Ile-Lys (moderate cleavage efficiency); Homo sapiens [Michael 2006]
- H-Pro-Phe-Ser-Arg-7-amido-4-methyl-coumarin + H2O -> H-Pro-Phe-Ser-Arg + 7-amino-4-methyl-coumarin; Homo sapiens [Michael 2005]
- high-molecular-weight kininogen + H2O -> ?; Mus musculus [Rajapakse 2006]
- hK3 + H2O -> ? (hK5 can inactivate hK3 by subsequent cleavage after activation); Homo sapiens [Michael 2006]
- human plasminogen + H2O -> human plasmin + ? (generation of a 29 kDa fragment); Homo sapiens [De Souza 2013]
- Ile-Gln-Ser-Arg-Ile-Val-Gly + H2O -> Ile-Gln-Ser-Arg + Ile-Val-Gly (high cleavage efficiency); Homo sapiens [Michael 2006]
- Ile-Leu-Ser-Arg-Ile-Val -> Ile-Leu-Ser-Arg + Ile-Val (optimal substrate sequences for KLK5); Homo sapiens [Debela 2008]
- Ile-Leu-Ser-Arg-Ile-Val-Gly + H2O -> Ile-Leu-Ser-Arg + Ile-Val-Gly (high cleavage efficiency); Homo sapiens [Michael 2006]
- insulin-like growth factor-binding protein 1 + H2O -> insulin-like growth factor-binding protein 1a + insulin-like growth factor-binding protein 1b (cleavage after Lys137); Homo sapiens [Michael 2006]
- insulin-like growth factor-binding protein 1 + H2O -> insulin-like growth factor-binding protein 4a + insulin-like growth factor-binding protein 4b (cleavage after Arg170); Homo sapiens [Michael 2006]
- insulin-like growth factor-binding protein 2 + H2O -> insulin-like growth factor-binding protein 2a + insulin-like growth factor-binding protein 2b (cleavage after Arg164); Homo sapiens [Michael 2006]
- insulin-like growth factor-binding protein 3 + H2O -> insulin-like growth factor-binding protein 3a + insulin-like growth factor-binding protein 3b + insulin-like growth factor-binding protein 3c (cleavage after Arg158 and Arg206); Homo sapiens [Michael 2006]
- insulin-like growth factor-binding protein 5 + H2O -> insulin-like growth factor-binding protein 5a + insulin-like growth factor-binding protein 5b + insulin-like growth factor-binding protein 5c (cleavage after Arg123 and Arg212); Homo sapiens [Michael 2006]
- insulin-like growth factor-binding protein-3 + H2O -> ?; Mus musculus [Rajapakse 2006]
- kallikrein 7 + H2O -> ? (Gln-Gly-Asp-Lys-/-Ile-Ile. KLK7 is activated at a low rate); Homo sapiens [Debela 2008]
- kininogen + H2O -> ? (cleavage after Arg222, Arg252 and Arg374); Homo sapiens [Michael 2005]
- L-Ile-Pro-Arg-4-nitroanilide + H2O -> L-Ile-Pro-Arg + 4-nitroaniline; Homo sapiens [Deraison 2007]
- L-Pro-Phe-Arg-7-amido-4-methylcoumarin + H2O -> L-Pro-Phe-Arg + 7-amino-4-methylcoumarin; Homo sapiens [Debela 2007]
- N(p-tosyl)-Arg-Gly-Val 4-nitroanilide -> ?; Homo sapiens [Meyer-Hoffert 2009]
- plasminogen + H2O -> ? (cleavage after Lys77 andA rg529); Homo sapiens [Michael 2005]
- polypeptide + H2O -> peptides; Homo sapiens [Yousef 2003]
- pro-[stratum corneum chymotryptic enzyme] + H2O -> stratum corneum chymotryptic enzyme + ? (stratum corneum tryptic enzyme activates stratum corneum chymotryptic enzyme through cleavage of the 31 kDa proenzyme resulting in the mature 28 kDa enzyme); Homo sapiens [Caubet 2004]
- pro-hK2 + H2O -> hK2 + ? (hK5 can activate hK2 through cleavage after Lys137); Homo sapiens [Michael 2006]
- pro-hK3 + H2O -> hK3 + ? (hK5 can activate hK3 through cleavage after Arg85 and Lys182); Homo sapiens [Michael 2006]
- Pro-Phe-Ser-Arg-7-amido-4-methyl-coumarin + H2O -> Pro-Phe-Ser-Arg + 7-amino-4-methyl-coumarin; Homo sapiens [Michael 2005]
- proform filaggrin + H2O -> mature filaggrin + ? (the filaggrin linker domain is the site for processing, recombinant human 53-kDa filaggrin protein; product: 41-kDa filaggrin fragment); Homo sapiens [Sakabe 2013]
- Ser-Ser-Ser-Arg-Ile-Ile-Asn + H2O -> Ser-Ser-Ser-Arg + Ile-Ile-Asn (moderate cleavage efficiency); Homo sapiens [Michael 2006]
- tert-butyloxycarbonyl-Phe-Ser-Arg-7-amido-4-methylcoumarin + H2O -> ? (best substrate); Homo sapiens [Debela 2006, Debela 2008]
- tert-butyloxycarbonyl-Phe-Ser-Arg-7-amido-4-methylcoumarin + H2O -> tert-butyloxycarbonyl-Phe-Ser-Arg + 7-amino-4-methylcoumarin; Homo sapiens [Voegeli 2007]
- tert-butyloxycarbonyl-Val-Pro-Arg-7-amido-4-methylcoumarin + H2O -> ? (best substrate); Homo sapiens [Debela 2006, Debela 2008]
- Tos-Gly-Pro-Arg-7-amido-4-methyl-coumarin + H2O -> Tos-Gly-Pro-Arg + 7-amino-4-methyl-coumarin; Homo sapiens [Michael 2005]
- Tos-Gly-Pro-Lys-7-amido-4-methylcoumarin + H2O -> Tos-Gly-Pro-Lys + 7-amino-4-methylcoumarin; Homo sapiens [Cartner 2017]
- tosyl-Gly-Pro-Arg-7-amido-4-methylcoumarin + H2O -> tosyl-Gly-Pro-Arg + 7-amino-4-methylcoumarin; Homo sapiens [Debela 2007]
- Vitronectin + H2O -> ? (cleavage after Arg8); Homo sapiens [Michael 2005]
- VPR-amido-4-methylcoumarin + H2O -> VPR + 7-amino-4-methylcoumarin (fluorogenic trypsin-like peptide substrate); Homo sapiens [Yousef 2003]
- Z-Gly-Gly-Arg-7-amido-4-methyl-coumarin + H2O -> Z-Gly-Gly-Arg + 7-amino-4-methyl-coumarin; Homo sapiens [Michael 2005]

Activators (+):
- no significant effect on enzyme activity by chondroitin; Homo sapiens [De Souza 2013]
- androgens (slight up-regulation); Homo sapiens [Yousef 2001]
- citrate (17% activation at 120 nM, 32% activation at 1200 nM); Homo sapiens [Michael 2006]
- dermatan; Homo sapiens [De Souza 2013]
- estrogen (up-regulaion); Homo sapiens [Yousef 2001]
- heparin; Homo sapiens [De Souza 2013]
- progestins (up-regulaion); Homo sapiens [Yousef 2001]

Inhibitors (-):
- no significant effect on enzyme activity by chondroitin; Homo sapiens [De Souza 2013]
- not inhibited by lympho-epithelial Kazal type inhibitor fragment D1; Homo sapiens [Deraison 2007]
- not inhibited by soybean trypsin inhibitor, benzamidine, pepstatin, EDTA, and chymostatin; Mus musculus [Rajapakse 2006]
- (S)-methyl-1-((3'S,4'S)-4'-(tert-butoxycarbonylamino)-3'-hydroxy-5'-phenylpentanoyl) pyrrolidine-2-carboxylate; Homo sapiens [Hoelz 2016]
- (S)-methyl-2-((3'S,4'S)-4'-(tert-butoxycarbonylamino)-3'-hydroxy-5'-phenylpentanamido)-3-methylbutanoate; Homo sapiens [Hoelz 2016]
- (S)-methyl-2-((3'S,4'S)-4'-(tert-butoxycarbonylamino)-3'-hydroxy-5'-phenylpentanamido)-3-phenylpropanoate; Homo sapiens [Hoelz 2016]
- 8,8'-paepalantine dimer (potent competitive inhibitor); Homo sapiens [Teixeira 2011]
- alpha1-antitrypsin; Homo sapiens [Yousef 2003]
- alpha2-antiplasmin (50% inhibition at 0.8 microM in 0.6 min); Homo sapiens [Michael 2005]
- alpha2-Macroglobulin; Homo sapiens [Yousef 2003]
- antipain (13% inhibition at 0.2 mM); Mus musculus [Rajapakse 2006]
- antithrombin III (50% inhibition at 0.8 microM in 6 min); Homo sapiens [Michael 2005]
- Aprotinin (34% inhibition at 0.1 g/ml); Mus musculus [Rajapakse 2006]
- chymostatin; Homo sapiens [Jiang 2011]
- citrate; Homo sapiens [De Souza 2013]
- diisopropylfluorophosphate (87% inhibition at 2 mM); Mus musculus [Rajapakse 2006]
- E-64 (12% inhibition at 0.5 mM); Mus musculus [Rajapakse 2006]
- fukugetin (mixed-type inhibitor); Homo sapiens [Santos 2016]
- leupeptin; Homo sapiens [Debela 2007, Jiang 2011]
- leupeptin (70% inhibition at 0.1 mM); Mus musculus [Rajapakse 2006]
- lympho-epithelial Kazal type inhibitor fragment D5; Homo sapiens [Deraison 2007]
- lympho-epithelial Kazal type inhibitor fragment D6; Homo sapiens [Deraison 2007]
- lympho-epithelial Kazal type inhibitor fragment D8-D11; Homo sapiens [Deraison 2007]
- lympho-epithelial Kazal type inhibitor fragment D9-D15; Homo sapiens [Deraison 2007]
- lymphoepithelial Kazal-type 5 serine protease inhibitor; Homo sapiens [Britland 2011]
- N-alpha-p-tosyl-L-leucine-chloromethylketone (14% inhibition at 0.2 mM); Mus musculus [Rajapakse 2006]
- N-alpha-p-tosyl-L-phenylalanine-chloromethylketone (14% inhibition at 0.2 mM); Mus musculus [Rajapakse 2006]
- o-phenanthroline (10% inhibition at 2 mM); Mus musculus [Rajapakse 2006]
- paepalantine; Homo sapiens [Teixeira 2011]
- SPINK9 (i.e. LEKTI-2. Inhibits KLK5 but not KLK7, 14 or other serine proteases tested including trypsin, plasmin and thrombin. LEKTI-2 contributes to the regulation of the desquamation process in human skin by specifically inhibiting KLK5); Homo sapiens [Meyer-Hoffert 2009]
- SPINK9 (i.e. serine protease inhibitor Kazal type 9, KLK5-specific inhibitor, KLK5 degradation of fibrinogen was totally inhibited by SPINK9); Homo sapiens [Brattsand 2009]
- vioxanthin (potent competitive inhibitor); Homo sapiens [Teixeira 2011]
- Zn2+ (75% inhibition at 12 nM, 93.5% inhibition at 60 nM, 97.5% inhibition at 120 nM, complete inhibition at 1200 nM); Homo sapiens [Michael 2006]
- Zn2+ (non-competitive inhibition, the enzyme activity is restored by addition of EDTA showing reversibility); Homo sapiens [Debela 2007]

Ki:
- 0.0000037 mM for lympho-epithelial Kazal type inhibitor fragment D8-11; Homo sapiens [Deraison 2007]
- 0.0000328 mM for lympho-epithelial Kazal type inhibitor fragment D5; Homo sapiens [Deraison 2007]
- 0.000065 mM for serine protease inhibitor Kazal type 9; Homo sapiens [Brattsand 2009]
- 0.0000833 mM for lympho-epithelial Kazal type inhibitor fragment D6; Homo sapiens [Deraison 2007]
- 0.0001187 mM for lympho-epithelial Kazal type inhibitor fragment D9-15; Homo sapiens [Deraison 2007]
- 0.00012 mM for (S)-methyl-2-((3'S,4'S)-4'-(tert-butoxycarbonylamino)-3'-hydroxy-5'-phenylpentanamido)-3-phenylpropanoate (pH 7.5, 37°C); Homo sapiens [Hoelz 2016]
- 0.00013 mM for (S)-methyl-1-((3'S,4'S)-4'-(tert-butoxycarbonylamino)-3'-hydroxy-5'-phenylpentanoyl) pyrrolidine-2-carboxylate (pH 7.5, 37°C); Homo sapiens [Hoelz 2016]
- 0.00013 mM for (S)-methyl-2-((3'S,4'S)-4'-(tert-butoxycarbonylamino)-3'-hydroxy-5'-phenylpentanamido)-3-methylbutanoate (pH 7.5, 37°C); Homo sapiens [Hoelz 2016]
- 0.000257 mM for SPINK9 (pH 8, 21°C); Homo sapiens [Meyer-Hoffert 2009]
- 0.00107 mM for alpha2-antiplasmin; Homo sapiens [Michael 2005]
- 0.0017 mM for leupeptin (at 25°C in 0.2 M NaCl, 0.1 M Tris-HCl (pH 8.0), and 9% (w/v) Me2SO); Homo sapiens [Debela 2007]
- 0.002 mM for Zn2+ (in 150 mM NaCl, 20 mM HEPES, 0.04 mM imidazole, 0.005% (v/v) Tween 20, at pH 8.0); Homo sapiens [Debela 2007]
- 0.008 mM for Zn2+ (in 150 mM NaCl, 20 mM HEPES, 0.04 mM imidazole, 0.005% (v/v) Tween 20, at pH 7.0); Homo sapiens [Debela 2007]
- 0.0091 mM for antithrombin III; Homo sapiens [Michael 2005]
- 0.0229 mM for vioxanthin (pH and temperature not specified in the publication); Homo sapiens [Teixeira 2011]
- 0.0244 mM for 8,8'-paepalantine dimer (pH and temperature not specified in the publication); Homo sapiens [Teixeira 2011]
- 0.0475 mM for paepalantine (pH and temperature not specified in the publication); Homo sapiens [Teixeira 2011]

IC50:
- 0.000112 mM for (S)-methyl-2-((3'S,4'S)-4'-(tert-butoxycarbonylamino)-3'-hydroxy-5'-phenylpentanamido)-3-phenylpropanoate (pH 7.5, 37°C); Homo sapiens [Hoelz 2016]
- 0.000115 mM for (S)-methyl-2-((3'S,4'S)-4'-(tert-butoxycarbonylamino)-3'-hydroxy-5'-phenylpentanamido)-3-methylbutanoate (pH 7.5, 37°C); Homo sapiens [Hoelz 2016]
- 0.000122 mM for (S)-methyl-1-((3'S,4'S)-4'-(tert-butoxycarbonylamino)-3'-hydroxy-5'-phenylpentanoyl) pyrrolidine-2-carboxylate (pH 7.5, 37°C); Homo sapiens [Hoelz 2016]
- 0.009 mM for Zn2+ (in 150 mM NaCl, 20 mM HEPES, 0.04 mM imidazole, 0.005% (v/v) Tween 20, at pH 7.0); Homo sapiens [Debela 2007]
- 0.0125 mM for fukugetin (at pH 7.5 and 37°C); Homo sapiens [Santos 2016]
- 0.0537 mM for vioxanthin (pH and temperature not specified in the publication); Homo sapiens [Teixeira 2011]
- 0.0729 mM for 8,8'-paepalantine dimer (pH and temperature not specified in the publication); Homo sapiens [Teixeira 2011]
- 0.3674 mM for paepalantine (pH and temperature not specified in the publication); Homo sapiens [Teixeira 2011]

KM:
- 0.004 mM for Abz-KLRSSKQ-EDDnp (pH and temperature not specified in the publication); Homo sapiens [Teixeira 2011]
- 0.02 mM for Boc-Val-Pro-Arg-7-amido-4-methyl-coumarin (100 mM phosphate, 0.01% Tween 20, pH 8.0, 37°C); Homo sapiens [Michael 2005]
- 0.03 mM for diglutamyl-Gly-Arg-7-amido-4-methylcoumarin (in 0.1 M Tris-HCl buffer (pH 8.0)); Mus musculus [Rajapakse 2006]
- 0.03 mM for diglutamyl-Pro-Phe-Arg-7-amido-4-methylcoumarin (in 0.1 M Tris-HCl buffer (pH 8.0)); Mus musculus [Rajapakse 2006]
- 0.05 mM for benzyloxycarbonyl-Leu-Arg-7-amido-4-methylcoumarin (in 0.1 M Tris-HCl buffer (pH 8.0)); Mus musculus [Rajapakse 2006]
- 0.11 mM for benzyloxycarbonyl-Val-Val-Arg-7-amido-4-methylcoumarin (in 0.1 M Tris-HCl buffer (pH 8.0)); Mus musculus [Rajapakse 2006]
- 0.13 mM for benzyloxycarbonyl-Phe-Arg-7-amido-4-methylcoumarin (in 0.1 M Tris-HCl buffer (pH 8.0)); Mus musculus [Rajapakse 2006]
- 0.15 mM for Boc-Leu-GLy-Arg-7-amido-4-methylcoumarin (100 mM phosphate, 0.01% Tween 20, pH 8.0, 37°C); Homo sapiens [Michael 2005]
- 0.19 mM for Boc-Phe-Ser-Arg-7-amido-4-methyl-coumarin (100 mM phosphate, 0.01% Tween 20, pH 8.0, 37°C); Homo sapiens [Michael 2005]
- 0.31 mM for Z-Gly-Gly-Arg-7-amido-4-methyl-coumarin (100 mM phosphate, 0.01% Tween 20, pH 8.0, 37°C); Homo sapiens [Michael 2005]
- 0.48 mM for Boc-Leu-Arg-Arg-7-amido-4-methyl-coumarin (100 mM phosphate, 0.01% Tween 20, pH 8.0, 37°C); Homo sapiens [Michael 2005]
- 0.57 mM for Boc-Gln-Gly-Arg-7-amido-4-methyl-coumarin (100 mM phosphate, 0.01% Tween 20, pH 8.0, 37°C); Homo sapiens [Michael 2005]
- 0.6 mM for L-Ile-Pro-Arg-p-nitroanilide (L-Ile-Pro-Arg-4-nitroanilide); Homo sapiens [Deraison 2007]
- 0.6 mM for L-Ile-Pro-Arg-p-nitroanilide (in 0.1 M Tris, 0.5 M NaCl, pH 8); Homo sapiens [Deraison 2007]
- 0.61 mM for Boc-Gln-Ala-Arg-7-amido-4-methyl-coumarin (100 mM phosphate, 0.01% Tween 20, pH 8.0, 37°C); Homo sapiens [Michael 2005]
- 0.64 mM for Boc-Val-Leu-Lys-7-amido-4-methyl-coumarin (100 mM phosphate, 0.01% Tween 20, pH 8.0, 37°C); Homo sapiens [Michael 2005]
- 1.01 mM for Boc-Leu-Lys-Arg-7-amido-4-methyl-coumarin (100 mM phosphate, 0.01% Tween 20, pH 8.0, 37°C); Homo sapiens [Michael 2005]
- 1.41 mM for Boc-Gln-Arg-Arg-7-amido-4-methyl-coumarin (100 mM phosphate, 0.01% Tween 20, pH 8.0, 37°C); Homo sapiens [Michael 2005]
- 1.69 mM for Tos-Gly-Pro-Arg-7-amido-4-methyl-coumarin (100 mM phosphate, 0.01% Tween 20, pH 8.0, 37°C); Homo sapiens [Michael 2005]
- 1.77 mM for H-Pro-Phe-Ser-Arg-7-amido-4-methyl-coumarin (100 mM phosphate, 0.01% Tween 20, pH 8.0, 37°C); Homo sapiens [Michael 2005]

References:
[Boeckmann 2003] Boeckmann, B.; Bairoch, A.; Apweiler, R.; Blatter, M.C.; Estreicher, A.; Gasteiger, E.; Martin M.J.; Michoud, K.; O'Donovan, C.; Phan, I.; Pilbout, S.; Schneider, M. The SWISS-PROT protein knowledgebase and its supplement TrEMBL (2003), Nucleic Acids Res., 31, 365-370.
[Yousef 2001] Yousef, G.M.; Diamandis, E.P. The new human tissue kallikrein gene family: structure, function, and association to disease (2001), Endocr. Rev., 22, 184-204.
[Brattsand 1999] Brattsand, M.; Egelrud, T. Purification, molecular cloning, and expression of a human stratum corneum trypsin-like serine protease with possible function in desquamation (1999), J. Biol. Chem., 274, 30033-30040.
[Ekholm 2000] Ekholm, I.E.; Brattsand, M.; Egelrud, T. Stratum corneum tryptic enzyme in normal epidermis: a missing link in the desquamation process? (2000), J. Invest. Dermatol., 114, 56-63.
[Yousef 2003] Yousef, G.M.; Kapadia, C.; Polymeris, M.E.; Borgono, C.; Hutchinson, S.; Wasney, G.A.; Soosaipillai, A.; Diamandis, E.P. The human kallikrein protein 5 (hK5) is enzymatically active, glycosylated and forms complexes with two protease inhibitors in ovarian cancer fluids (2003), Biochim. Biophys. Acta, 1628, 88-96.
[Prezas 2006] Prezas, P.; Arlt, M.J.; Viktorov, P.; Soosaipillai, A.; Holzscheiter, L.; Schmitt, M.; Talieri, M.; Diamandis, E.P.; Krueger, A.; Magdolen, V. Overexpression of the human tissue kallikrein genes KLK4, 5, 6, and 7 increases the malignant phenotype of ovarian cancer cells (2006), Biol. Chem., 387, 807-811.
[Caubet 2004] Caubet, C.; Jonca, N.; Brattsand, M.; Guerrin, M.; Bernard, D.; Schmidt, R.; Egelrud, T.; Simon, M.; Serre, G. Degradation of corneodesmosome proteins by two serine proteases of the kallikrein family, SCTE/KLK5/hK5 and SCCE/KLK7/hK7 (2004), J. Invest. Dermatol., 122, 1235-1244.
[Michael 2005] Michael, I.P.; Sotiropoulou, G.; Pampalakis, G.; Magklara, A.; Ghosh, M.; Wasney, G.; Diamandis, E.P. Biochemical and enzymatic characterization of human kallikrein 5 (hK5), a novel serine protease potentially involved in cancer progression (2005), J. Biol. Chem., 280, 14628-14635.
[Michael 2006] Michael, I.P.; Pampalakis, G.; Mikolajczyk, S.D.; Malm, J.; Sotiropoulou, G.; Diamandis, E.P. Human tissue kallikrein 5 is a member of a proteolytic cascade pathway involved in seminal clot liquefaction and potentially in prostate cancer progression (2006), J. Biol. Chem., 281, 12743-12750.
[Komatsu 2006] Komatsu, N.; Tsai, B.; Sidiropoulos, M.; Saijoh, K.; Levesque, M.A.; Takehara, K.; Diamandis, E.P. Quantification of eight tissue kallikreins in the Stratum corneum and sweat (2006), J. Invest. Dermatol., 126, 925-929.
[Kurlender 2004] Kurlender, L.; Yousef, G.M.; Memari, N.; Robb, J.D.; Michael, I.P.; Borgono, C.; Katsaros, D.; Stephan, C.; Jung, K.; Diamandis, E.P. Differential expression of a human kallikrein 5 (KLK5) splice variant in ovarian and prostate cancer (2004), Tumour Biol., 25, 149-156.
[Yousef 2005] Yousef, G.M.; White, N.M.; Kurlender, L.; Michael, I.; Memari, N.; Robb, J.D.; Katsaros, D.; Stephan, C.; Jung, K.; Diamandis, E.P. The kallikrein gene 5 splice variant 2 is a new biomarker for breast and ovarian cancer (2005), Tumour Biol., 25, 221-227.
[Petraki 2006] Petraki, C.D.; Gregorakis, A.K.; Vaslamatzis, M.M.; Papanastasiou, P.A.; Yousef, G.M.; Levesque, M.A.; Diamandis, E.P. Prognostic Implications of the Immunohistochemical Expression of Human Kallikreins 5, 6, 10 and 11 in Renal Cell Carcinoma (2006), Tumour Biol., 27, 1-7.
[Shinoda 2007] Shinoda, Y.; Kozaki, K.; Imoto, I.; Obara, W.; Tsuda, H.; Mizutani, Y.; Shuin, T.; Fujioka, T.; Miki, T.; Inazawa, J. Association of KLK5 overexpression with invasiveness of urinary bladder carcinoma cells (2007), Cancer Sci., 98, 1078-1086.
[Voegeli 2007] Voegeli, R.; Rawlings, A.V.; Doppler, S.; Heiland, J.; Schreier, T. Profiling of serine protease activities in human stratum corneum and detection of a stratum corneum tryptase-like enzyme (2007), Int. J. Cosmet. Sci., 29, 191-200.
[Debela 2006] Debela, M.; Magdolen, V.; Schechter, N.; Valachova, M.; Lottspeich, F.; Craik, C.S.; Choe, Y.; Bode, W.; Goettig, P. Specificity profiling of seven human tissue kallikreins reveals individual subsite preferences (2006), J. Biol. Chem., 281, 25678-25688.
[Debela 2007] Debela, M.; Goettig, P.; Magdolen, V.; Huber, R.; Schechter, N.M.; Bode, W. Structural basis of the zinc inhibition of human tissue kallikrein 5 (2007), J. Mol. Biol., 373, 1017-1031.
[Deraison 2007] Deraison, C.; Bonnart, C.; Lopez, F.; Besson, C.; Robinson, R.; Jayakumar, A.; Wagberg, F.; Brattsand, M.; Hachem, J.P.; Leonardsson, G.; Hovnanian, A. LEKTI fragments specifically inhibit KLK5, KLK7, and KLK14 and control desquamation through a pH-dependent interaction (2007), Mol. Biol. Cell, 18, 3607-3619.
[Rajapakse 2006] Rajapakse, S.; Ogiwara, K.; Yamano, N.; Kimura, A.; Hirata, K.; Takahashi, S.; Takahashi, T. Characterization of mouse tissue kallikrein 5 (2006), Zool. Sci., 23, 963-968.
[Shaw 2008] Shaw, J.L.; Petraki, C.; Watson, C.; Bocking, A.; Diamandis, E.P. Role of tissue kallikrein-related peptidases in cervical mucus remodeling and host defense (2008), Biol. Chem., 389, 1513-1522.
[Debela 2008] Debela, M.; Beaufort, N.; Magdolen, V.; Schechter, N.M.; Craik, C.S.; Schmitt, M.; Bode, W.; Goettig, P. Structures and specificity of the human kallikrein-related peptidases KLK 4, 5, 6, and 7 (2008), Biol. Chem., 389, 623-632.
[Korbakis 2009] Korbakis, D.; Gregorakis, A.K.; Scorilas, A. Quantitative analysis of human kallikrein 5 (KLK5) expression in prostate needle biopsies: an independent cancer biomarker (2009), Clin. Chem., 55, 904-913.
[Pettus 2009] Pettus, J.R.; Johnson, J.J.; Shi, Z.; Davis, J.W.; Koblinski, J.; Ghosh, S.; Liu, Y.; Ravosa, M.J.; Frazier, S.; Stack, M.S. Multiple kallikrein (KLK 5, 7, 8, and 10) expression in squamous cell carcinoma of the oral cavity (2009), Histol. Histopathol., 24, 197-207.
[Brattsand 2009] Brattsand, M.; Stefansson, K.; Hubiche, T.; Nilsson, S.K.; Egelrud, T. SPINK9: A selective, skin-specific Kazal-type serine protease inhibitor (2009), J. Invest. Dermatol., 129, 1656-1665.
[Meyer-Hoffert 2009] Meyer-Hoffert, U.; Wu, Z.; Schroeder, J.M. Identification of lympho-epithelial Kazal-type inhibitor 2 in human skin as a kallikrein-related peptidase 5-specific protease inhibitor (2009), PLoS ONE, 4, e4372.
[Mavridis 2010] Mavridis, K.; Talieri, M.; Scorilas, A. KLK5 gene expression is severely upregulated in androgen-independent prostate cancer cells after treatment with the chemotherapeutic agents docetaxel and mitoxantrone (2010), Biol. Chem., 391, 467-474.
[Li 2009] Li, X.; Liu, J.; Wang, Y.; Zhang, L.; Ning, L.; Feng, Y. Parallel underexpression of kallikrein 5 and kallikrein 7 mRNA in breast malignancies (2009), Cancer Sci., 100, 601-607.
[Briot 2009] Briot, A.; Deraison, C.; Lacroix, M.; Bonnart, C.; Robin, A.; Besson, C.; Dubus, P.; Hovnanian, A. Kallikrein 5 induces atopic dermatitis-like lesions through PAR2-mediated thymic stromal lymphopoietin expression in Netherton syndrome (2009), J. Exp. Med., 206, 1135-1147.
[Teixeira 2011] Teixeira, T.S.; Freitas, R.F.; Abrahao, O.; Devienne, K.F.; de Souza, L.R.; Blaber, S.I.; Blaber, M.; Kondo, M.Y.; Juliano, M.A.; Juliano, L.; Puzer, L. Biological evaluation and docking studies of natural isocoumarins as inhibitors for human kallikrein 5 and 7 (2011), Bioorg. Med. Chem. Lett., 21, 6112-6115.
[Britland 2011] Britland, S.; Hoyle, M. Transcriptional gene silencing of kallikrein 5 and kallikrein 7 using siRNA prevents epithelial cell detachment induced by alkaline shock in an in vitro model of eczema (2011), Biotechnol. Prog., 28, 485-489.
[Jiang 2011] Jiang, R.; Shi, Z.; Johnson, J.J.; Liu, Y.; Stack, M.S. Kallikrein-5 promotes cleavage of desmoglein-1 and loss of cell-cell cohesion in oral squamous cell carcinoma (2011), J. Biol. Chem., 286, 9127-9135.
[De Souza 2013] De Souza, L.; M. Melo, P.; Paschoalin, T.; Carmona, A.; Kondo, M.; Hirata, I.; Blaber, M.; Tersariol, I.; Takatsuka, J.; Juliano, M.; Juliano, L.; Gomes, R.; Puzer, L. Human tissue kallikreins 3 and 5 can act as plasminogen activator releasing active plasmin (2013), Biochem. Biophys. Res. Commun., 433, 333-337.
[Sakabe 2013] Sakabe, J.; Yamamoto, M.; Hirakawa, S.; Motoyama, A.; Ohta, I.; Tatsuno, K.; Ito, T.; Kabashima, K.; Hibino, T.; Tokura, Y. Kallikrein-related peptidase 5 functions in proteolytic processing of profilaggrin in cultured human keratinocytes (2013), J. Biol. Chem., 288, 17179-17189.
[Santos 2016] Santos, J.A.; Kondo, M.Y.; Freitas, R.F.; dos Santos, M.H.; Ramalho, T.C.; Assis, D.M.; Juliano, L.; Juliano, M.A.; Puzer, L. The natural flavone fukugetin as a mixed-type inhibitor for human tissue kallikreins (2016), Bioorg. Med. Chem. Lett., 26, 1485-1489 .
[Hoelz 2016] Hoelz, L.V.B.; Zorzanelli, B.C.; Azevedo, P.H.R.A.; Passos, S.G.; de Souza, L.R.; Zani, M.; Pinheiro, S.; Puzer, L.; Dias, L.R.S.; Muri, E.M.F. Synthesis, biological evaluation and molecular modeling of pseudo-peptides based statine as inhibitors for human tissue kallikrein 5 (2016), Eur. J. Med. Chem., 112, 39-47 .
[Andoh 2015] Andoh, T.; Tsujii, K.; Kuraishi, Y. Increase in pruritogenic kallikrein 5 in the skin of NC mice with chronic dermatitis (2015), Exp. Dermatol., 24, 978-980 .
[Cartner 2017] Cartner, T.; Brand, N.; Tian, K.; Saud, A.; Carr, T.; Stapleton, P.; Lane, M.E.; Rawlings, A.V. Effect of different alcohols on stratum corneum kallikrein 5 and phospholipase A2 together with epidermal keratinocytes and skin irritation (2017), Int. J. Cosmet. Sci., 39, 188-196 .
[Jang 2016] Jang, H.; Matsuda, A.; Jung, K.; Karasawa, K.; Matsuda, K.; Oida, K.; Ishizaka, S.; Ahn, G.; Amagai, Y.; Moon, C.; Kim, S.H.; Arkwright, P.D.; Takamori, K.; Matsuda, H.; Tanaka, A. Skin pH is the master switch of kallikrein 5-mediated skin barrier destruction in a murine atopic dermatitis model (2016), J. Invest. Dermatol., 136, 127-135 .